Left side:
- (S)-oxalosuccinate [(S)-oxalatosuccinate(3−)]: CHEBI:153066; formula C6H3O7, charge -3; SMILES O=C([O-])C[C@H](C(=O)[O-])C(=O)C(=O)[O-]
- H(+) [hydron]: CHEBI:15378; formula H, charge 1; SMILES [H+]
Right side:
- 2-oxoglutarate [2-oxoglutarate(2−)]: CHEBI:16810; formula C5H4O5, charge -2; SMILES O=C([O-])CCC(=O)C(=O)[O-]
- CO2 [carbon dioxide]: CHEBI:16526; formula CO2, charge 0; SMILES O=C=O
Reaction SMILES (left to right): O=C([O-])C[C@H](C(=O)[O-])C(=O)C(=O)[O-].[H+]>>O=C([O-])CCC(=O)C(=O)[O-].O=C=O
Status: approved, chemically balanced.

Literature: PMID:13438885, PMID:13363868, PMID:9325430, PMID:13355848, PMID:12207025, PMID:13925783, PMID:15254034, PMID:8593959

These participants make up RHEA:19381: (S)-oxalosuccinate + H(+) = 2-oxoglutarate + CO2
Cross-references: KEGG R00268; EcoCyc RXN-8642; MetaCyc RXN-8642
Comment: RHEA:19381 part of RHEA:19629
